Pathway figure: Interactions between genetic pathways controlling seasonal induction of flowering in temperate cereals
Paper: Low-Temperature and Daylength Cues Are Integrated to Regulate FLOWERING LOCUS T in Barley. Megan N. Hemming, et al. Plant Physiol. 2008 May;147(1):355-366. PMC2330320, F8
Candidate Homo sapiens genes, from OCR of the figure and alias matching: CCR1

Caption: Interactions between genetic pathways controlling seasonal induction of flowering in temperate cereals. VRN2 represses FT1 to counteract PPD1 dependent long-day induction of FT1 prior to winter. Prolonged exposure to low temperatures up-regulates VRN1, which promotes inflorescence meristem identity at the shoot apex, accelerating inflorescence initiation independently of the long-day response pathway. VRN1 also represses VRN2 in the leaves to allow the long-day induction of FT1. FT1 can further accelerate inflorescence initiation and also subsequent stages of inflorescence development. According to this model, VRN1 acts in a low-temperature response pathway, FT1 acts in a daylength response pathway, and VRN2 integrates the low-temperature and daylength responses. In varieties where VRN2 is deleted, or where dominant VRN3 alleles are present, increased FT1 expression accelerates inflorescence initiation. This induces expression of VRN1 (dotted line).
